Organism: Shewanella sp. (strain ANA-3)

Sub-pathway: L-seryl-tRNA(Sec) from L-serine and tRNA(Sec)
Step 1 of 1: Serine--tRNA ligase, gene serS (Shewana3_2054), UniProt A0KWW5, EC 6.1.1.11
  tRNA(Ser) + L-serine + ATP = L-seryl-tRNA(Ser) + AMP + diphosphate + H(+) [RHEA:12292]
  tRNA(Sec) + L-serine + ATP = L-seryl-tRNA(Sec) + AMP + diphosphate + H(+) [RHEA:42580]
  Location: Cytoplasm
  Function: Catalyzes the attachment of serine to tRNA(Ser). Is also able to aminoacylate tRNA(Sec) with serine, to form the misacylated tRNA L-seryl-tRNA(Sec), which will be further converted into selenocysteinyl-tRNA(Sec).
  Evidence for the pathway: by sequence model

Pathway: selenocysteinyl-tRNA(Sec) biosynthesis (aminoacyl-trna biosynthesis) in Shewanella sp. (strain ANA-3).
